Caption: This is a schematic of the network of intentional and automatic motor behavior. The conscious pathway is represented by continuous, bold arrows; the unconscious by broken arrows. The posterior cortex is involved in sensory integration and memory. The frontal cortex primarily plans, sequences and organizes movement and action. The basal ganglia are involved with long-term storage; the cerebellum controls timing. PFC = Prefrontal cortex; DLPFC = dorso-lateral prefrontal cortex; FC = frontal cortex; SMA = supplementary motor cortex; MC = motor cortex; PMC = premotor cortex; PC = parietal cortex; TL = temporal lobe; STG = superior temporal gyrus; H = hippocampus; PH = parahippocampal regions; OC = occipital cortex; BG = basal ganglia; CB = cerebellum; SC = spinal cord; AHC = anterior horn motor neurons.
Paper: The role of higher-level cognitive function in gait: executive dysfunction contributes to fall risk in Alzheimer's disease. Pamela L. Sheridan, et al. Dement Geriatr Cogn Disord. ;24(2):125-137. PMC3163262, F1
Pathway figure: This is a schematic of the network of intentional and automatic motor behavior
